Curated chemical-gene interactions, Comparative Toxicogenomics Database
Organism: Cavia

The compound results in increased activity of protein:
- CYP1A1, CYP1A2 (PMID 16639589)

The compound results in increased expression of protein:
- CYP1A1, CYP1A2 (PMID 16639589)

Compound: Methylcholanthrene (MeSH D008748)
